Reaction: (4E,15E)-bilirubin IXalpha C8-beta-D-glucuronoside (MNXM1103949) [side 1] + H(+) (MNXM1) [side 2] + ADP (MNXM40333) [side 2] + phosphate (MNXM9) [side 2] = (4E,15E)-bilirubin IXalpha C8-beta-D-glucuronoside (MNXM1103949) [side 2] + ATP (MNXM3) [side 2] + H2O (WATER) [side 2]
Mass and charge balanced. Transport between compartments.
Compounds:
- (4E,15E)-bilirubin IXalpha C8-beta-D-glucuronoside (MNXM1103949; chebi:57767), C39H42N4O12, charge -2, SMILES C=CC1=C(C)/C(=C\C2=C(C)C(CCC(=O)[O-])=C(CC3=C(CCC(=O)O[C@@H]4O[C@H](C(=O)[O-])[C@@H](O)[C@H](O)[C@H]4O)C(C)=C(/C=C4/NC(=O)C(C)=C4C=C)N3)N2)NC1=O
- H(+) (MNXM1; mnx:PROTON), H, charge 1, SMILES [H+]
- ADP (MNXM40333; chebi:456216), C10H12N5O10P2, charge -3, SMILES NC1=NC=NC2=C1N=CN2[C@@H]1O[C@H](COP(=O)([O-])OP(=O)([O-])[O-])[C@@H](O)[C@H]1O
- phosphate (MNXM9; chebi:43474), HO4P, charge -2, SMILES [H]OP(=O)([O-])[O-]
- ATP (MNXM3; chebi:30616), C10H12N5O13P3, charge -4, SMILES NC1=NC=NC2=C1N=CN2[C@@H]1O[C@H](COP(=O)([O-])OP(=O)([O-])OP(=O)([O-])[O-])[C@@H](O)[C@H]1O
- H2O (WATER; mnx:WATER), H2O, charge 0, SMILES [H]O[H]

The same reaction in each source database:
- BiGG: ADP C10H12N5O10P2 [cytosol] + H+ [cytosol] + Phosphate [cytosol] + Bilirubin monoglucuronide [extracellular] = ATP C10H12N5O13P3 [cytosol] + H2O H2O [cytosol] + Bilirubin monoglucuronide [cytosol]
- BiGG: H+ [endoplasmic reticulum] + Phosphate [endoplasmic reticulum] + Bilirubin monoglucuronide [extracellular] + ADP C10H12N5O10P2 [endoplasmic reticulum] = H2O H2O [endoplasmic reticulum] + ATP C10H12N5O13P3 [endoplasmic reticulum] + Bilirubin monoglucuronide [endoplasmic reticulum]

Names: Bilirubin monoglucuronide transport MDR; HMR 1897

Source identifiers: BiGG BILGLCURte, BiGG HMR_1897
MetaNetX MNXR96256
